Pathway figure: Uncovering the molecular mechanisms of tonifying kidney and activating blood Decoction against myocardial fibrosis using network Pharmacology and experimental validation
Paper: Uncovering the molecular mechanisms of tonifying kidney and activating blood Decoction against myocardial fibrosis using network Pharmacology and experimental validation. Rui Xu, et al. Sci Rep. 2025;15(NA). PMC12122709, F1
Candidate Homo sapiens genes, from OCR of the figure and alias matching: APP, AAAS, AAA1, NFKB1, COL6A1, COL6A2, COL6A3, COL6A5, COL6A6, COL7A1, COL8A1, COL8A2, COL9A1, COL9A2, COL9A3, COL10A1, COL11A1, COL11A2, COL12A1, COL13A1, COL14A1, COL15A1, COL16A1, COL17A1, COL18A1, COL19A1, COL20A1, COL21A1, COL22A1, COL23A1, COL24A1, COL25A1, COL26A1, COL27A1, COL28A1, COL1A1, COL1A2, COL4A1, COL4A2, COL4A3, COL4A4, COL4A5, COL4A6, COL5A1, COL5A2, COL5A3, MOS, MOCOS, MAPK1, MAPK3, MAPK11, MAPK12, MAPK13, MAPK14, MAPK8, MAPK9, MAPK10

Caption: Tonifying Kidney and Activating Blood decoction demonstrates potential therapeutic effects by inhibiting ventricular fibrosis and the activation of the p38MAPK/NF-κB signaling pathway, as well as repairing the blood-brain barrier in chronic heart failure rats.This suggests a significant role of the p38MAPK/NF-κB signaling pathway in the pathogenesis of ventricular fibrosis and blood-brain barrier damage.Abbreviations: MAPK, mitogen-activated protein kinase; NF-κB, nuclear factor kappa-B.(By BioRender (app.biorender.com))
